Coenzyme A biosynthesis in Psychromonas ingrahamii (strain DSM 17664 / CCUG 51855 / 37)

Class: Cofactor biosynthesis

Sub-pathway: CoA from (R)-pantothenate
Step 1 of 5: Pantothenate kinase, gene coaA (Ping_3622), UniProt A1T0P0, EC 2.7.1.33
  (R)-pantothenate + ATP = (R)-4'-phosphopantothenate + ADP + H(+) [RHEA:16373]
  Location: Cytoplasm
  Evidence for the pathway: by sequence model
Step 4 of 5: Phosphopantetheine adenylyltransferase, gene coaD (Ping_0043), UniProt A1SR02, EC 2.7.7.3
  (R)-4'-phosphopantetheine + ATP + H(+) = 3'-dephospho-CoA + diphosphate [RHEA:19801]
  Cofactors: Mg(2+)
  Location: Cytoplasm
  Evidence for the pathway: by sequence model
